NDP
KEGG compound C00454
Also called: Nucleoside diphosphate; Nucleoside 5'-diphosphate

## Properties
Formula: C5H11O10P2R

## Reactions
NDP + H2O <=> Nucleotide + Orthophosphate (R00329, EC 3.6.1.6)
ATP + NDP <=> ADP + Nucleoside triphosphate (R00331, EC 2.7.4.6)
Nucleoside triphosphate + AMP <=> NDP + ADP (R00333, EC 2.7.4.10)
ATP + Nucleoside phosphate <=> ADP + NDP (R00334, EC 2.7.4.4)
Nucleoside triphosphate + H2O <=> NDP + Orthophosphate (R02319, EC 3.6.1.15, 3.6.1.5)
Nucleoside triphosphate + Pyruvate <=> NDP + Phosphoenolpyruvate (R02320, EC 2.7.1.40)
Nucleoside triphosphate + Deoxycytidine <=> NDP + dCMP (R02321, EC 2.7.1.74)
NDP + alpha-D-Aldose 1-phosphate <=> Orthophosphate + NDP-aldose (R03143, EC 2.7.7.37)
O-(1->4)-alpha-L-Dihydrostreptosyl-streptidine 6-phosphate + NDP-N-methyl-L-glucosamine <=> Dihydrostreptomycin 6-phosphate + NDP (R06365)
NDP-glucose + D-Fructose <=> NDP + Sucrose (R07256, EC 2.4.1.13)
NDP-glucose + Amylose <=> NDP + Amylose (R07261, EC 2.4.1.242)
RNA + Orthophosphate <=> RNA + NDP (R07282, EC 2.7.7.8)
tRNA + Orthophosphate <=> tRNA + NDP (R07285, EC 2.7.7.56)
NDP-glucose + 3-Phospho-D-glycerate <=> NDP + 2-O-(alpha-D-Glucopyranosyl)-3-phospho-D-glycerate (R09663, EC 2.4.1.266)
NDP + H2O <=> Nucleoside 5'-phosphate + Orthophosphate (R10442, EC 3.6.1.5)
NDP-glucose + D-Glucose <=> alpha,alpha-Trehalose + NDP (R10525, EC 2.4.1.245)
Validamine 7-phosphate + NDP-1-epi-valienol <=> Validoxylamine A 7'-phosphate + NDP (R11239, EC 2.5.1.135)
NDP-1-epi-valienol + 2-Amino-1,5-anhydro-2-deoxyglucitol <=> Salbostatin 6'-phosphate + NDP (R11250, EC 2.5.1.135)

## Comment
Generic compound in reaction hierarchy
see the classified Nucleotide

## Cross-references
PubChem: 3740
ChEBI: 16862
